prolonged, Depolarization of neuronal membrane leads to Overactivation, Neuronotransmitter release
Key event relationship 604, AOP-Wiki
Upstream event: prolonged, Depolarization of neuronal membrane
Downstream event: Overactivation, Neuronotransmitter release

Part of:
- Axonal sodium channel modulation leading to acute mortality (AOP 96)